Reaction: H2O + (Ala-Arg-Leu-Gln-NH)2-Rhodamine <-> (Ala-Arg-Leu-Gln-NH) + (Ala-Arg-Leu-Gln-NH)-Rhodamine (SABIO-RK)

SARS coronavirus: SARS coronavirus main proteinase (EC 3.4.22.69), 1a (P0C6U8), rep (P0C6X7), rep (P0C6X7), 1a (P0C6U8). Source: Enzymatic activity of the SARS coronavirus main proteinase dimer (PMID 16647061).
  (Ala-Arg-Leu-Gln-NH)2-Rhodamine + H2O => (Ala-Arg-Leu-Gln-NH) + (Ala-Arg-Leu-Gln-NH)-Rhodamine; rate law Michaelis-Menten; recombinant; pH 8; concentration((Ala-Arg-Leu-Gln-NH)2-Rhodamine) 3.9e-06 to 0.002 M, Km((Ala-Arg-Leu-Gln-NH)2-Rhodamine) 0.000306 M, kcat 0.01533 s^-1, concentration(unknown compound) 3e-06 M